Enzyme: cGMP-dependent protein kinase
EC 2.7.11.12
Class: Transferases > Transferring phosphorus-containing groups > Protein-serine/threonine kinases
Systematic name: ATP:protein phosphotransferase (cGMP-dependent)
Also called: 3':5'-cyclic GMP-dependent protein kinase; cGMP-dependent protein kinase Ibeta; guanosine 3':5'-cyclic monophosphate-dependent protein kinase; PKG; PKG 1alpha; PKG 1beta; PKG II; STK23

## Reaction
* ATP + a protein = ADP + a phosphoprotein

## Reactions in KEGG
* ATP + Protein <=> ADP + Phosphoprotein (R00162)

## Substrates
* ATP; protein

## Products
* ADP; phosphoprotein

## Comment
* CGMP is required to activate this enzyme. The enzyme occurs as a dimer in higher eukaryotes. The C-terminal region of each polypeptide chain contains the catalytic domain that includes the ATP and protein substrate binding sites. This domain catalyses the phosphorylation by ATP to specific serine or threonine residues in protein substrates [3]. The enzyme also has two allosteric cGMP-binding sites (sites A and B). Binding of cGMP causes a conformational change that is associated with activation of the kinase [4].

## Orthologs
* cGMP-dependent protein kinase 2 (PRKG2, K19477): human PRKG2
* cGMP-dependent protein kinase 1 (PRKG1, K07376): human PRKG1, PRKG2

## History
* EC 2.7.11.12 created 2005 (EC 2.7.1.37 part-incorporated 2005)

## References
* Gill GN et al. Purification and characterization of 3':5'-cyclic GMP-dependent protein kinase. Proc Natl Acad Sci U S A 73:3918-22 (1976) PMID:186778
* Murthy KS. Modulation of soluble guanylate cyclase activity by phosphorylation. Neurochem Int 45:845-51 (2004) PMID:15312978
* Richie-Jannetta R et al. Dimerization of cGMP-dependent protein kinase Ibeta is mediated by an extensive amino-terminal leucine zipper motif, and dimerization modulates enzyme function. J Biol Chem 278:50070-9 (2003) PMID:12933804
* Zhao J et al. Progressive cyclic nucleotide-induced conformational changes in the cGMP-dependent protein kinase studied by small angle X-ray scattering in solution. J Biol Chem 272:31929-36 (1997) PMID:9395542
